Palmitoyllipoteichoic acid (n=24), linked, N-acetyl-D-glucosamine (cpd15764) in ModelSEED biochemistry

formula C311H544N24O255P24, charge -24, mass 9436.0

Formed in:
- 24 UDP-N-acetylglucosamine + Palmitoyllipoteichoic acid (n=24), linked, unsubstituted <=> 24 UDP + 24 H+ + Palmitoyllipoteichoic acid (n=24), linked, N-acetyl-D-glucosamine (rxn10307, EC 2.7.8.-)
Consumed in:
- 0.004866 Palmitoyllipoteichoic acid (n=24), linked, unsubstituted + 0.001122 Myristoyllipoteichoic acid (n=24), linked, unsubstituted + 0.001761 Stearoyllipoteichoic acid (n=24), linked, unsubstituted + 0.003687 Isoheptadecanoyllipoteichoic acid (n=24), linked, unsubstituted + 0.008667 Anteisoheptadecanoyllipoteichoic acid (n=24), linked, unsubstituted + 0.0005365 Isotetradecanoyllipoteichoic acid (n=24), linked, unsubstituted + 0.009356 Isopentadecanoyllipoteichoic acid (n=24), linked, unsubstituted + 0.01585 Anteisopentadecanoyllipoteichoic acid (n=24), linked, unsubstituted + 0.002264 Isohexadecanoyllipoteichoic acid (n=24), linked, unsubstituted + 0.002269 Palmitoyllipoteichoic acid (n=24), linked, glucose substituted + 0.0005201 Myristoyllipoteichoic acid (n=24), linked, glucose substituted + 0.0008257 Stearoyllipoteichoic acid (n=24), linked, glucose substituted + 0.001724 Isoheptadecanoyllipoteichoic acid (n=24), linked, glucose substituted + 0.004053 Anteisoheptadecanoyllipoteichoic acid (n=24), linked, glucose substituted + 0.0002488 Isotetradecanoyllipoteichoic acid (n=24), linked, glucose substituted + 0.00435 Isopentadecanoyllipoteichoic acid (n=24), linked, glucose substituted + 0.00737 Anteisopentadecanoyllipoteichoic acid (n=24), linked, glucose substituted + 0.001056 Isohexadecanoyllipoteichoic acid (n=24), linked, glucose substituted + 0.002032 Palmitoyllipoteichoic acid (n=24), linked, N-acetyl-D-glucosamine + 0.0004655 Myristoyllipoteichoic acid (n=24), linked, N-acetyl-D-glucosamine + 0.0007401 Stearoyllipoteichoic acid (n=24), linked, N-acetyl-D-glucosamine + 0.001545 Isoheptadecanoyllipoteichoic acid (n=24), linked, N-acetyl-D-glucosamine + 0.003631 Anteisoheptadecanoyllipoteichoic acid (n=24), linked, N-acetyl-D-glucosamine + 0.0002227 Isotetradecanoyllipoteichoic acid (n=24), linked, N-acetyl-D-glucosamine + 0.003895 Isopentadecanoyllipoteichoic acid (n=24), linked, N-acetyl-D-glucosamine + 0.006599 Anteisopentadecanoyllipoteichoic acid (n=24), linked, N-acetyl-D-glucosamine + 0.0009457 Isohexadecanoyllipoteichoic acid (n=24), linked, N-acetyl-D-glucosamine + 0.006441 Palmitoyllipoteichoic acid (n=24), linked, D-alanine substituted + 0.00148 Myristoyllipoteichoic acid (n=24), linked, D-alanine substituted + 0.002339 Stearoyllipoteichoic acid (n=24), linked, D-alanine substituted + 0.004889 Isoheptadecanoyllipoteichoic acid (n=24), linked, D-alanine substituted + 0.01149 Anteisoheptadecanoyllipoteichoic acid (n=24), linked, D-alanine substituted + 0.0007078 Isotetradecanoyllipoteichoic acid (n=24), linked, D-alanine substituted + 0.01236 Isopentadecanoyllipoteichoic acid (n=24), linked, D-alanine substituted + 0.02094 Anteisopentadecanoyllipoteichoic acid (n=24), linked, D-alanine substituted + 0.002997 Isohexadecanoyllipoteichoic acid (n=24), linked, D-alanine substituted <=> Lipoteichoic acid content (rxn10200)
- 3.53e-05 Palmitoyllipoteichoic acid (n=24), linked, N-acetyl-D-glucosamine + 3.55e-05 Myristoyllipoteichoic acid (n=24), linked, N-acetyl-D-glucosamine + 3.51e-05 Stearoyllipoteichoic acid (n=24), linked, N-acetyl-D-glucosamine <=> Unbranched, N-acetyl-D-glucosamine lipoteichoic acid (rxn12477)